Coenzyme A biosynthesis in Haloquadratum walsbyi (strain DSM 16790 / HBSQ001)

Class: Cofactor biosynthesis

Member: GTP-dependent dephospho-CoA kinase, gene HQ_1339A, UniProt Q18KI2, EC 2.7.1.237
  3'-dephospho-CoA + GTP = GDP + CoA + H(+) [RHEA:61156]
  Function: Catalyzes the GTP-dependent phosphorylation of the 3'-hydroxyl group of dephosphocoenzyme A to form coenzyme A (CoA).
  Evidence for the pathway: by sequence model
